EIF5A hypusination in Pyrobaculum calidifontis (strain DSM 21063 / JCM 11548 / VA1)

Class: Protein modification

Member: Probable deoxyhypusine synthase, gene dys (Pcal_1171), UniProt A3MVC9, EC 2.5.1.46
  [eIF5A protein]-L-lysine + spermidine = [eIF5A protein]-deoxyhypusine + propane-1,3-diamine [RHEA:33299]
  Cofactors: NAD(+)
  Function: Catalyzes the NAD-dependent oxidative cleavage of spermidine and the subsequent transfer of the butylamine moiety of spermidine to the epsilon-amino group of a specific lysine residue of the eIF-5A precursor protein to form the intermediate deoxyhypusine residue.
  Evidence for the pathway: by sequence model
